Reactions and enzymes of one metabolic pathway
- L-idonate 5-dehydrogenase (EC 1.1.1.264) [Escherichia coli K-12 idnD]: L-idonate + NADP+ = 5-dehydro-D-gluconate + NADPH + H+
   note: see R05683 (NADH); The enzyme from Escherichia coli cannot oxidize D-gluconate to form 5-dehydrogluconate, a reaction that is catalyzed by |FRAME: GLUCONATE-5-DEHYDROGENASE-RXN "EC 1.1.1.69, gluconate 5-dehydrogenase"|.; natural substrates
   ids: KEGG R05684; MetaCyc 1.1.1.264-RXN,L-IDONATE-2-DEHYDROGENASE-RXN; BRENDA BR26044
- no enzyme assigned; L-idonate 5-dehydrogenase (EC 1.1.1.264) [Escherichia coli K-12 idnD]; L-idonate 5-dehydrogenase (NAD+) (EC 1.1.1.366): L-idonate + NAD+ = 5-dehydro-D-gluconate + NADH + H+
   note: see R05684 (NADPH); The enzyme from Escherichia coli cannot oxidize D-gluconate to form 5-dehydrogluconate, a reaction that is catalyzed by |FRAME: GLUCONATE-5-DEHYDROGENASE-RXN "EC 1.1.1.69, gluconate 5-dehydrogenase"|.; natural substrates
   ids: KEGG R05683; MetaCyc 1.1.1.264-RXN_WOP,RXN-12107; SABIO-RK 5279; BRENDA BR26044_WOP
-  (EC 1.1.1); gluconate 2-dehydrogenase (EC 1.1.1.215) [Escherichia coli K-12 ghrB; Bacillus subtilis subsp. subtilis str. 168 yvcT]; gluconate 5-dehydrogenase (EC 1.1.1.69) [Escherichia coli K-12 idnO]: D-gluconate + NADP+ = 5-dehydro-D-gluconate + NADPH + H+
   note: NAD+ (see R01738); natural substrates
   ids: KEGG R01740; MetaCyc GLUCONATE-5-DEHYDROGENASE-RXN,RXN-14367; BRENDA BR36720
- no enzyme assigned; gluconate 5-dehydrogenase (EC 1.1.1.69) [Escherichia coli K-12 idnO]: D-gluconate + NAD+ = 5-dehydro-D-gluconate + NADH + H+
   note: NADP+ (see R01740); natural substrates
   ids: KEGG R01738; MetaCyc GLUCONATE-5-DEHYDROGENASE-RXN_WOP,RXN0-7101; BRENDA BR36720_WOP
- gluconokinase (EC 2.7.1.12) [Homo sapiens IDNK; Mus musculus Idnk; Saccharomyces cerevisiae S288C YDR248C; Escherichia coli K-12 gntK, idnK; Arabidopsis thaliana At2g16790; Bacillus subtilis subsp. subtilis str. 168 gntK]: ATP + D-gluconate = ADP + 6-phospho-D-gluconate
   note: natural substrates
   ids: KEGG R01737; MetaCyc GLUCONOKIN-RXN; SABIO-RK 1845; BRENDA BR47733
Gene names in square brackets are Swiss-Prot proteins with that EC number.

Pathway: L-idonate degradation (MetaCyc pathway; reactions matched in BKMS-react)